MIR1287 (Homo sapiens): relations recorded in Comparative Toxicogenomics Database

MIR1287 is affected by arsenite(3-) [PMID 22728250]; biphenyl-4-amine [PMID 24857880]; cisplatin [PMID 27392435]; sodium arsenite [PMID 34032870].